Corynebacterium tuberculostearicum strain DSM 44922 (BioModels MODEL2407310001): Benzoate degradation
Organism: Corynebacterium tuberculostearicum
2 reactions.
The model assigns no subsystems; reactions are grouped by the KEGG pathway of their KEGG reaction, so a group may be only a fragment of its pathway.

- (S)-3-Hydroxybutanoyl-CoA ⇌ Crotonoyl-CoA + H2O in the cytosol. 3-hydroxyacyl-CoA dehydratase (3-hydroxybutanoyl-CoA) (EC 4.2.1.150, 4.2.1.17, 4.2.1.55), no gene assigned.
- Acetoacetyl-CoA + CoA → 2 Acetyl-CoA in the cytosol. 3-ketoacyl-CoA thiolase (EC 2.3.1.9), no gene assigned.